Molybdopterin biosynthesis in Drosophila persimilis (Fruit fly)

Class: Cofactor biosynthesis

Member: Molybdopterin synthase catalytic subunit, gene Mocs2B, UniProt B4GE20, EC 2.8.1.12
  2 [molybdopterin-synthase sulfur-carrier protein]-C-terminal-Gly-aminoethanethioate + cyclic pyranopterin phosphate + H2O = molybdopterin + 2 [molybdopterin-synthase sulfur-carrier protein]-C-terminal Gly-Gly + 2 H(+) [RHEA:26333]
  Location: Cytoplasm
  Evidence for the pathway: by sequence model
Member: Adenylyltransferase and sulfurtransferase MOCS3, gene Uba4, UniProt B4GKQ3, EC 2.7.7.80, 2.8.1.11
  [molybdopterin-synthase sulfur-carrier protein]-C-terminal Gly-Gly + ATP + H(+) = [molybdopterin-synthase sulfur-carrier protein]-C-terminal Gly-Gly-AMP + diphosphate [RHEA:43616]
  [molybdopterin-synthase sulfur-carrier protein]-C-terminal Gly-Gly-AMP + S-sulfanyl-L-cysteinyl-[cysteine desulfurase] + AH2 = [molybdopterin-synthase sulfur-carrier protein]-C-terminal-Gly-aminoethanethioate + L-cysteinyl-[cysteine desulfurase] + A + AMP + 2 H(+) [RHEA:48612]
  Cofactors: Zn(2+)
  Location: Cytoplasm, cytosol
  Evidence for the pathway: by sequence model
